Toll-like receptor 9 (TLR9) signaling pathway(s) upon CpG oligodeoxynucleotides (CpG-ODN) stimulation: CpG-ODN is internalized through endosomes where it interacts with the endosomic domain of TLR9
CpG Adjuvant in Allergen-Specific Immunotherapy: Finding the Sweet Spot for the Induction of Immune Tolerance. Guillem Montamat, et al. Front Immunol. 2021;12:590054. PMC7940844, F1

Toll-like receptor 9 (TLR9) signaling pathway(s) upon CpG oligodeoxynucleotides (CpG-ODN) stimulation: CpG-ODN is internalized through endosomes where it interacts with the endosomic domain of TLR9. In the subsequent signaling cascade, the cytosolic domain of TLR9 interacts with the adaptor proteins MyD88 or TRIF in the cytosol. Depending on the adapter engaged, a different signaling cascade occurs. MyD88 signaling (red) is triggered when TLR9 is agonized by a low CpG-ODN concentration. This cascade leads to the induction of the canonical and non-canonical NF-κB pathways, AP1 and IRF7 transcription factors, inducing inflammatory mediators such as TNF-α, IL-12, IL-1β, IL-6, and IL-23. TRIF signaling (green) is triggered when TLR9 is agonized by a high concentration of CpG-ODN. In contrast to the MyD88 signaling pathway, the TRIF cascade leads to the activation of the non-canonical NF-κB and IRF3. These transcription factors will induce the production of type 1 IFN and anti-inflammatory molecules such as TGF-β and IDO. When LPS is present (orange), TLR4 and TLR9 signals are combined to engage MyD88 leading to an enhanced inflammatory reaction by the increased production of IL-12 and TNF-α.

Text mining of the figure suggests these Homo sapiens genes: TLR4, TLR9, IRF3, IRF7, IL1B
